Causal activity model. Organism: Saccharomyces cerevisiae S288C.

1. fumarate hydratase activity, enabled by FUM1 [PMID 3040736]
   occurs in: nucleus [PMID 20231875]
   part of: obsolete DNA damage response, detection of DNA damage [PMID 20231875]

Gene products: FUM1

Model: Fumarase involved in DNA damage response